MNXR136738: reaction in the MetaNetX namespace

Reaction: Normorphine (MNXM1372136) = morphine (MNXM169484)
Not balanced or not checked.
Compounds:
- Normorphine (MNXM1372136; chebi:7633), C16H17NO3, charge 0, SMILES OC1=CC=C2C[C@H]3NCC[C@]45C2=C1O[C@H]4[C@@H](O)C=C[C@@H]35
- morphine (MNXM169484; chebi:58097), C17H20NO3, charge 1, SMILES C[NH+]1CC[C@]23C4=C5C=CC(O)=C4O[C@H]2[C@@H](O)C=C[C@H]3[C@H]1C5

The same reaction in each source database:
- ModelSEED rxn11793: Morphine = Normorphine
